nidogen (entactin)
KEGG ortholog K06826
Symbol: NID

## Pathways
Cytoskeleton in muscle cells (map04820)

## Functional classification
KEGG Orthology (KO) > Brite Hierarchies > Protein families: signaling and cellular processes > Domain-containing proteins not elsewhere classified
Domain-containing proteins not elsewhere classified > EGF-like domain-containing proteins > cEGF domain-containing proteins

## Genes in model organisms
Homo sapiens (human): NID2, NID1
Mus musculus (house mouse): Nid1, Nid2
Drosophila melanogaster (fruit fly): Ndg
Caenorhabditis elegans (nematode): nid-1
Rattus norvegicus (rat): Nid1, Nid2
Danio rerio (zebrafish): nid2a, nid1a, nid2b

## References
Nagayoshi T et al. Human nidogen: complete amino acid sequence and structural domains deduced from cDNAs, and evidence for polymorphism of the gene. DNA 8:581-94 (1989) PMID:2574658
